One subsystem of iSFV_1184, a genome-scale metabolic model of Shigella flexneri 5 str. 8401: 1 reaction and 2 genes.

1. Glutamate synthase (NADPH), EC 1.4.1.13
   2-Oxoglutarate + L-Glutamine + H+ + Nicotinamide adenine dinucleotide phosphate - reduced → 2 L-Glutamate + Nicotinamide adenine dinucleotide phosphate  (cytosol)
   Genes: gltB [SFV_3242] and gltD [SFV_3243]
   Rhea 15503, 15501; KEGG R00114; MetaNetX MNXR100291

Genes: gltB, gltD

Subsystem: Glutamate metabolism